Elob (MGI:MGI:1914923)
Organism: Mus musculus
Type: Gene Ontology causal activity model

Annotated activities:
- Elob has protein binding; input Socs3 [physical interaction: PMID 15601820]
- Elob has protein binding; input Vhl [physical interaction: PMID 15601820]
- Elob has protein binding; input Neurl2 [physical interaction: PMID 14960280]